a 1,2-diacyl-sn-glycero-3-phosphoglycerol + H2O = a 2-acyl-sn-glycero-3-phosphoglycerol + a fatty acid + H(+)
Rhea reaction RHEA:62032

Left side:
- a 1,2-diacyl-sn-glycero-3-phosphoglycerol [1,2-diacyl-sn-glycero-3-phosphoglycerol(1−)]: CHEBI:145394; formula C8H12O10PR2, charge -1; SMILES [1*]C(=O)OC[C@H](COP(=O)([O-])OCC(O)CO)OC([2*])=O
- H2O [water]: CHEBI:15377; formula H2O, charge 0; SMILES O
Right side:
- a 2-acyl-sn-glycero-3-phosphoglycerol [2-acyl-sn-glycero-3-phosphoglycerol(1−)]: CHEBI:145393; formula C7H13O9PR, charge -1; SMILES *C(=O)O[C@H](CO)COP(=O)([O-])OCC(O)CO
- a fatty acid [fatty acid anion]: CHEBI:28868; formula CO2R, charge -1; SMILES *C(=O)[O-]
- H(+) [hydron]: CHEBI:15378; formula H, charge 1; SMILES [H+]
Reaction SMILES (left to right): [1*]C(=O)OC[C@H](COP(=O)([O-])OCC(O)CO)OC([2*])=O.[H]O[H]>>*C(=O)O[C@H](CO)COP(=O)([O-])OCC(O)CO.*C(=O)[O-].[H+]
Status: approved, chemically balanced.
Gene Ontology function: GO:0008970 glycerophospholipid phospholipase A1 activity
Specific form of: a glycerophospholipid + H2O = a 2-acyl-sn-glycero-3-phospholipid + a fatty acid + H(+) (RHEA:67424)
General form of 2 reaction(s):
- a 1-(9Z-octadecenoyl)-2-acyl-sn-glycero-3-phosphoglycerol + H2O = a 2-acyl-sn-glycero-3-phosphoglycerol + (9Z)-octadecenoate + H(+) (RHEA:62044)
- a 1,2-diacyl-sn-glycero-3-phospho-(1'-sn-glycerol) + H2O = 2-acyl-sn-glycero-3-phospho-(1'-sn-glycerol) + a fatty acid + H(+) (RHEA:67428)

Enzymes curated in Swiss-Prot (1 proteins, 1 organisms):
- Saccharomyces cerevisiae (strain ATCC 204508 / S288c) (Baker's yeast): LPL1, Lipid droplet phospholipase 1 (Q08448; physiological direction left-to-right; experimental; PMID:25014274)

Literature: PMID:25014274
